dnmt1 (ZFIN:ZDB-GENE-990714-15)
Organism: Danio rerio
Type: Gene Ontology causal activity model

Annotated activities:
- dnmt1 acts causally upstream of or within definitive hemopoiesis [genetic interaction: PMID 25886310]
- dnmt1 acts causally upstream of or within epigenetic regulation of gene expression [mutant phenotype: PMID 21319190]
- dnmt1 acts causally upstream of or within digestive tract development [mutant phenotype: PMID 19946145]
- dnmt1 acts causally upstream of or within lens development in camera-type eye [mutant phenotype: PMID 21126517]
- dnmt1 acts causally upstream of or within negative regulation of gene expression via chromosomal CpG island methylation [mutant phenotype: PMID 19631206, PMID 28882847]
- dnmt1 acts causally upstream of or within cartilage development [mutant phenotype: PMID 19946145]
- dnmt1 acts causally upstream of or within retina layer formation [mutant phenotype: PMID 19946145]
- dnmt1 acts causally upstream of or within pancreas development [mutant phenotype: PMID 25886310]
- dnmt1 acts causally upstream of or within Kupffer's vesicle development [mutant phenotype: PMID 28882847]
- dnmt1 acts causally upstream of or within retina morphogenesis in camera-type eye [mutant phenotype: PMID 16980612]
- dnmt1 acts causally upstream of or within intrahepatic bile duct development [mutant phenotype: PMID 21319190]
- dnmt1 acts causally upstream of or within determination of left/right symmetry [mutant phenotype: PMID 28882847]
- dnmt1 acts causally upstream of or within liver development [genetic interaction: PMID 25564650]
- dnmt1 acts causally upstream of or within exocrine pancreas development [mutant phenotype: PMID 16980612]